Pvt1 (MGI:MGI:97824)
GO-CAM causal activity model. Organism: Mus musculus.

Annotated activities:
- Pvt1 acts causally upstream of or within response to wounding [expression pattern: PMID 24917243]